Pathway figure: KRAS signaling pathway functions differently in normal cells compared to cancer cells
Paper: Role of silent mutations in KRAS-mutant tumors. Jun Lu, et al. Chin Med J (Engl). 2024 Dec 10;138(3). PMC11771717, F1
Possible Homo sapiens genes, matched automatically to the figure's text: EGFR, GRB2, KRAS

Caption: The KRAS signaling pathway functions differently in normal cells compared to cancer cells. (A) In normal cells, the activity of the KRAS protein is regulated by upstream RTKs such as EGFR, FGFR, and PDGFR. The levels of activated KRAS are determined by a balance between GTP hydrolysis and nucleotide exchange. Upon activation, KRAS initiates downstream pathways that regulate cell growth and proliferation. (B) In cancer cells, KRAS mutation leads to spontaneous activation of KRAS protein effects. This aberrant activation promotes cell proliferation and migration, ultimately contributing to tumorigenesis and tumor progression. AKT: Protein kinase B; EGFR: Epidermal growth factor receptor; ERK: Extracellular signal-related kinase; FGFR: Fibroblast growth factor receptor; GAP: GTP-activating protein; GDP: Guanosine diphosphate; GEF: Guanosine exchange factor; GRB2: Growth factor receptor-bound protein 2; MEK: Mitogen-activated protein kinase/ERK kinase; GTP: Guanosine triphosphate; KRAS: Kirsten-RAS; PDGFR: Platelet-derived growth factor receptor; PI3K: Phosphoinositide 3-kinase; PIP2: Phosphatidylinositol diphosphate; PIP3: Phosphatidylinositol triphosphate; RTKs: Receptor tyrosine kinases; SHP2: Src homology 2 domain-containing protein tyrosine phosphatase; SOS: Son of sevenless
